Ferroptosis: A Trigger of Proinflammatory State Progression to Immunogenicity in Necroinflammatory Disease
Ferroptosis: A Trigger of Proinflammatory State Progression to Immunogenicity in Necroinflammatory Disease. Jing-yan Li, et al. Front Immunol. 2021;12:701163. PMC8418153, F2

The mainly regulated mechanism underlying ferroptosis. GPX4 regarded as the key regulator in ferroptosis relies on the biosynthesis of GSH. It produces an antioxidative effect on ferroptotic process, and is regulated by MAV signaling pathway. Xc- system that is composed of SLC7A11 and SLC3A2 regulates ferroptosis together with glutathione metabolic pathway by exchanging glutamate and cystine at 1:1 ratio. Ferroptosis is dependent on overload iron that ascribes to peroxides and divalent ferrous salts produced by fenton reaction. Iron can be transported from extracellular to intracellular in virtue of transferring protein. Mitochondria as the essential organ involving in ferroptosis, contains six ferroptosis-related genes and releases ferroptosis-induced lipid peroxides through the electron-transporting chain. PUFAs, polyunsaturated fatty acids; GSH, glutathione; GPX4, glutathione peroxidase 4; DMT1, divalent metal transporter 1; HSPB1, heat shock protein B1; FTH, ferritin heavy polypeptide; IREB2, iron response element binding protein 2; NRF2, nuclear factor erythroid-2-related factor 2; SLC7A11, transmembrane protein transporter vector family 7 member 11; SLC3A2, single-channel transmembrane regulatory protein solute carrier family 3 member2.

Text mining of the figure suggests these Homo sapiens genes: SLC3A2, GPX4, IREB2, HSPB1, TF
